RAET1E: pathway-derived functional interactions
Reactome functional interaction network. Organism: Homo sapiens.

- RAET1E is functionally linked, without direction, to [same complex, shared input] HCST, KLRK1.